YDR365W-B (SGD:S000007401)
Organism: Saccharomyces cerevisiae S288C
Type: Gene Ontology causal activity model

Annotated activities:
- YDR365W-B has DNA-directed DNA polymerase activity [sequence similarity: PMID 9582191]
- YDR365W-B has RNA binding [sequence similarity: PMID 9582191]
- YDR365W-B has RNA nuclease activity [sequence similarity: PMID 9582191]
- YDR365W-B has RNA-directed DNA polymerase activity [sequence similarity: PMID 9582191]
- YDR365W-B acts in retrotransposition [sequence similarity: PMID 9582191]
- YDR365W-B has peptidase activity [sequence similarity: PMID 9582191]
- YDR365W-B has zinc ion binding [automatically integrated combinatorial: PMID 30358795]
Other statements:
- YDR365W-B (located in nucleus) [direct assay: PMID 9448009]
- YDR365W-B (located in retrotransposon nucleocapsid) [sequence similarity: PMID 9582191]